MNXR119682: IscS

Reaction: L-alanine (MNXM1105732) + an S-sulfanyl-[L-cysteine desulfurase] (MNXM7635) = an [L-cysteine desulfurase] (MNXM6308) + L-cysteine (MNXM738068)
Mass and charge balanced.
Compounds:
- L-alanine (MNXM1105732; chebi:57972), C3H7NO2, charge 0, SMILES C[C@H]([NH3+])C(=O)[O-]
- an S-sulfanyl-[L-cysteine desulfurase] (MNXM7635; metacycM:Persulfurated-L-cysteine-desulfurases), C3H5NOS2*2, charge 0, SMILES [*]N[C@@H](CSS)C([*])=O
- an [L-cysteine desulfurase] (MNXM6308; metacycM:L-Cysteine-Desulfurases), C3H5NOS*2, charge 0, SMILES [*]N[C@@H](CS)C([*])=O
- L-cysteine (MNXM738068; chebi:35235), C3H7NO2S, charge 0, SMILES [NH3+][C@@H](CS)C(=O)[O-]
EC numbers: 2.8.1.7 (cysteine desulfurase)

The same reaction in each source database:
- MetaCyc RXN-15881: L-cysteine + an [L-cysteine desulfurase] => L-alanine + an S-sulfanyl-[L-cysteine desulfurase]
- ModelSEED rxn26037 (IscS; L-cysteine:[enzyme cysteine] sulfurtransferase; NIFS; NifS; RXN0-308.c; SufS; cysteine desulfurase; cysteine desulfurylase): L-Cysteine + L-Cysteine-Desulfurases = L-Alanine + Persulfurated-L-cysteine-desulfurases
- ModelSEED rxn28649 (IscS; L-cysteine:[enzyme cysteine] sulfurtransferase; NIFS; NifS; RXN0-308.d; SufS; cysteine desulfurase; cysteine desulfurylase): L-Cysteine + L-Cysteine-Desulfurases = L-Alanine + Persulfurated-L-cysteine-desulfurases
